# Dpm1, dolichol-phosphate (beta-D) mannosyltransferase 1 (Mus musculus)

Lipid-related gene in the LIPID MAPS Proteome Database (LMP004550). Gene ID 13480. UniProt O70152.

Synonyms: AI118379; AI194292
Alternate names: dolichol-phosphate mannosyltransferase subunit 1; MPD synthase; DPM synthase subunit 1; mannose-P-dolichol synthase subunit 1; dolichol-phosphate mannose synthase subunit 1; dolichyl-phosphate beta-D-mannosyltransferase subunit 1
Map Location: 2 H3 2
EC Number: 2.4.1.83
Catalytic Activity: GDP-mannose + dolichyl phosphate = GDP + dolichyl D-mannosyl phosphate.
Function: Transfers mannose from GDP-mannose to dolichol monophosphate to form dolichol phosphate mannose (Dol-P-Man) which is the mannosyl donor in pathways leading to N-glycosylation, glycosyl phosphatidylinositol membrane anchoring, and O- mannosylation of proteins; catalytic subunit of the dolichol- phosphate mannose (DPM) synthase complex. {ECO:0000250}.
Pathway: Protein modification; protein glycosylation.
Similarity: Belongs to the glycosyltransferase 2 family. {ECO:0000305}.
Subcellular Location: Endoplasmic reticulum.
Subunit: Component of the dolichol-phosphate mannose (DPM) synthase complex composed of DPM1, DPM2 and DPM3; in the complex interacts directly with DPM3. {ECO:0000250}.
KEGG pathways: Metabolic pathways; N-Glycan biosynthesis
Reactome pathways: Synthesis of dolichyl-phosphate mannose
GO function: dolichyl-phosphate beta-D-mannosyltransferase activity (ISS); dolichyl-phosphate-mannose-protein mannosyltransferase activity (ISS)
GO process: GPI anchor biosynthetic process (ISS); protein mannosylation (ISS); protein O-linked mannosylation (ISS)
GO component: endoplasmic reticulum membrane (ISS)
Domains: Glycosyltransferase 2-like; Nucleotide-diphospho-sugar transferases